alpha,alpha-trehalase

Organism: Saccharomyces cerevisiae S288C

Subunits:
 alpha,alpha-trehalase NTH2 (NTH2, UniProt P35172), EC 3.2.1.28
alpha,alpha-trehalase NTH1 (NTH1, UniProt P32356), EC 3.2.1.28
alpha,alpha-trehalase ATH1 (ATH1, UniProt P48016), EC 3.2.1.28

Reactions catalysed:
Trehalose + Water <=> D-Glucose